Pathway figure: 12/15-Lipoxygenase and Its Various Metabolites Generated from Multiple Polyunsaturated Fatty Acids as Substrates in Inflammatory Responses
Paper: The Role of 12/15-Lipoxygenase and Its Various Metabolites Generated from Multiple Polyunsaturated Fatty Acids as Substrates in Inflammatory Responses. Ruyu Tan, et al. Biomed Res Int. 2022;2022:4589191. PMC9527411, F2

Caption: Metabolic pathway of arachidonic acid. COX is cyclooxygenase. PGs are prostaglandins. CYP450 is cytochrome P450 monooxygenase. EETs are epoxyeicosatrienoic acids. LOX is lipoxygenase. LTs are leukotrienes. 12S-HpETE is 12S-hydroperoxy-eicosatetraenoic acid. PhGPx is phospholipid-hydroperoxide glutathione peroxidase. 12-HETE is 12-hydroxyeicosatetraenoic acid. HXA3 is hepoxilin A3. EH is epoxy hydrolase. TrXA3 is trioxilin A3.
